# (2S)-2-methylacyl-CoA 2-epimerase
KEGG reaction R04729

[Equation]
(2S)-2-Methylacyl-CoA <=> (2R)-2-Methylacyl-CoA

[Compounds]
(2S)-2-Methylacyl-CoA (C05232, C24H39N7O17P3SR)
(2R)-2-Methylacyl-CoA (C05329, C24H39N7O17P3SR)

[Substrate-product pairs]
(2S)-2-Methylacyl-CoA / (2R)-2-Methylacyl-CoA (RC01206)

[Enzymes]
alpha-methylacyl-CoA racemase (EC 5.1.99.4)

[Cross-references]
RHEA: 12660
